OR3A2 (Homo sapiens): relations recorded in Comparative Toxicogenomics Database

OR3A2 is affected by benzo[a]pyrene [PMID 27901495]; crocidolite asbestos [PMID 17331233].